Analysis of long non-coding RNAs and mRNAs in harvested kiwifruit in response to the yeast antagonist, Wickerhamomyces anomalus
Analysis of long non-coding RNAs and mRNAs in harvested kiwifruit in response to the yeast antagonist, Wickerhamomyces anomalus. Qianhua Zhao, et al. Comput Struct Biotechnol J. 2021;19:5589-5599. PMC8601023, F5

Target genes involved in phenylpropanoid biosynthesis, ubiquinone and other terpenoid-quinone biosynthesis, phenylalanine metabolism. In the rectangular box are the lncRNAs involved in the pathway and the predicted target genes.
